formate:N1-(5-phospho-beta-D-ribosyl)glycinamide ligase (ADP-forming)
KEGG reaction R06974

Equation:
Formate + ATP + 5'-Phosphoribosylglycinamide <=> ADP + Orthophosphate + 5'-Phosphoribosyl-N-formylglycinamide

Compounds:
  ATP (C00002, C10H16N5O13P3)
  ADP (C00008, C10H15N5O10P2)
  Orthophosphate (C00009, H3PO4)
  Formate (C00058, CH2O2)
  5'-Phosphoribosylglycinamide (C03838, C7H15N2O8P)
  5'-Phosphoribosyl-N-formylglycinamide (C04376, C8H15N2O9P)

Substrate-product pairs:
  ATP / ADP (RC00002)
  5'-Phosphoribosylglycinamide / 5'-Phosphoribosyl-N-formylglycinamide (RC00197)
  Formate / 5'-Phosphoribosyl-N-formylglycinamide (RC00323)

Pathways:
  Purine metabolism (map00230)
  Metabolic pathways (map01100)
  Biosynthesis of secondary metabolites (map01110)

Modules:
  De novo purine biosynthesis, PRPP + glutamine => IMP (M00048)

Enzymes:
  phosphoribosylglycinamide formyltransferase 2 (EC 6.3.1.21)

Orthologs:
  phosphoribosylglycinamide formyltransferase 2 (purT, K08289): E. coli purT

Cross-references:
  RHEA: 24832
